(GalNAc)1 (GlcNAc)5 (Man)3
KEGG glycan G05009

## Properties
  Mass: 1723.6
  Composition: (GalNAc)1 (GlcNAc)5 (Man)3

## Cross-references
  CCSD
  GlyTouCan: G70859XP
  JCGGDB: JCGG-STR011352
